DDX3X (DEAD (Asp-Glu-Ala-Asp) box polypeptide 3, X-linked)
Signalling relations curated in SPIKE. Organism: Homo sapiens.

Member of: DEAD (family)
Interacts with: SAP18 (IP) [PMID 17353931]; RAB5IF (IP) [PMID 17353931]; MED10 (Y2H) [PMID 17145710]; MED19 (Y2H) [PMID 17145710]; DYNLL1 (IP) [PMID 17353931]; FBXO33 (IP) [PMID 16797541]; ILK (IP) [PMID 17353931]; MAP3K14 (Y2H) [PMID 14743216, 17145710]; TOB1 [PMID 18377426]; RAD51C (IP) [PMID 17353931]; MAP4K4 [PMID 14743216]; IKBKG [PMID 18636090]; ACTB (Y2H) [PMID 17145710]; EIF4A2 (IP) [PMID 17353931]; ELF3 (IP) [PMID 17353931]; CD40 (IP) [PMID 17353931]; MED29 (Y2H) [PMID 17145710]; PUF60 (IP) [PMID 17353931]; MPRIP [PMID 14743216]; ZNF512B (Y2H) [PMID 15231748]; NFKB2 (Y2H) [PMID 14743216, 17145710]; TBK1 [PMID 18583960]; VCL (IP) [PMID 16189514]; YWHAZ [PMID 15161933]; RIPK3 (Y2H) [PMID 14743216, 17145710]
Interacts with: TRAF1 (Y2H) [PMID 14743216, 17145710]; TRAF6 (IP) [PMID 17353931]; WBP4 [PMID 16055720]